hsa-miR-4262
Homo sapiens, miRTarBase

Content: experimentally tested microRNA to target interactions; genes are those of the organism named

Repressed targets with strong evidence (2):
- NRGN (neurogranin): Luciferase reporter assay, qRT-PCR, Western blotting (site UGCUGGGUUGGAAUGUG); PMID 32543324
- SPP1 (secreted phosphoprotein 1): Luciferase reporter assay, qRT-PCR, Western blot; PMID 26634745

Weak evidence from HITS-CLIP, PMID 19536157 (12):
CENPO, EN2, FAM13A, KLHL24, LAPTM4B, PDK3, PNKD, RLIM, RNF187, VCAM1, ZNF449, ZNF597

Weak evidence from HITS-CLIP, PMID 21572407 (1):
RSBN1L

Weak evidence from HITS-CLIP, PMID 23313552 (8):
PDIA6, ZNF253, LDLR, TOPBP1, CHD9, ADAM17, RNMT, TEF

Weak evidence from HITS-CLIP, PMID 23824327 (19):
- AP5M1 (adaptor related protein complex 5 subunit mu 1)
- ZNF556 (zinc finger protein 556)
- ZC3HAV1L (ZC3HAV1 like)
- ETS1 (ETS proto-oncogene 1, transcription factor)
- RBM25 (RNA binding motif protein 25)
- MEAK7 (MTOR associated protein MEAK7)
- UNC5B (unc-5 netrin receptor B)
- PTGR3 (prostaglandin reductase 3)
- ATXN7 (ataxin 7)
- SPTLC3 (serine palmitoyltransferase long chain base subunit 3)
- WDR72 (WD repeat domain 72)
- ELK4 (ETS transcription factor ELK4)
- SLC35G3 (solute carrier family 35 member G3)
- RPS6KA3 (ribosomal protein S6 kinase A3)
- HFM1 (helicase for meiosis 1)
- PTBP3 (polypyrimidine tract binding protein 3)
- ZNF829 (zinc finger protein 829)
- SCN8A (sodium voltage-gated channel alpha subunit 8)
- AP3M2 (adaptor related protein complex 3 subunit mu 2)

Weak evidence from HITS-CLIP, PMID 27418678 (2):
HNRNPH1, WDFY3

Weak evidence from PAR-CLIP, PMID 20371350 (14):
GTPBP3, LBR, ZNF616, SUV39H2, ZNF268, ZNF415, FAM3C, ZNF23, OTUD1, ZNF846, TUBB2A, IRAK1BP1, ATM, ID4

Weak evidence from PAR-CLIP, PMID 21572407 (27):
PTPDC1, ARF6, FOXL1, CCNK, FKBP1A, MRPL34, NCOA7, TMCC1, SCAMP2, CHMP2B, ZNF107, ZNF266, ZNF844, RNF6, KRABD4, ZNF439, HMGA2, ARSJ, DDIT4, SLC35G2, PLPP3, CCNG1, ZNF780B, SPIRE1, CSNK1A1,
NR6A1, LCLAT1

Weak evidence from PAR-CLIP, PMID 22012620 (8):
XPNPEP3, GJB7, ATP8B1, PHC3, PHOX2B, ZNF699, HEPHL1, ZDHHC15

Weak evidence from PAR-CLIP, PMID 22100165 (3):
- DCAF4 (DDB1 and CUL4 associated factor 4)
- DRC9 (dynein regulatory complex subunit 9)
- RSF1 (remodeling and spacing factor 1)

Weak evidence from PAR-CLIP, PMID 22291592 (1):
- FKBP1C (FKBP prolyl isomerase family member 1C)

Weak evidence from PAR-CLIP, PMID 23446348 (11):
EPS8 FKBP14 HSP90B1 MAN1A2 NPM3 SCD SEPTIN2 ZFAND6 ZFP69B ZNF440 ZNF791

Weak evidence from PAR-CLIP, PMID 23592263 (11):
MIGA2, DDX3X, PPP2R5E, CAPRIN2, CBX4, TNPO1, KIF2C, MRPS14, NSD2, SLC25A25, CIAO2A

Weak evidence from PAR-CLIP, PMID 24398324 (10):
- TMEM94 (transmembrane protein 94)
- ZNF487 (zinc finger protein 487)
- ZNF83 (zinc finger protein 83)
- ZNF667 (zinc finger protein 667)
- ZNF669 (zinc finger protein 669)
- ZNF788P (zinc finger family member 788, pseudogene)
- HSPA1B (heat shock protein family A (Hsp70) member 1B)
- DGS2 (DiGeorge syndrome/velocardiofacial syndrome complex 2)
- ZNF781 (zinc finger protein 781 (pseudogene))
- GIGYF1 (GRB10 interacting GYF protein 1)

Weak evidence from PAR-CLIP, PMID 26701625 (5):
- RPL13A (ribosomal protein L13a)
- ADCY9 (adenylate cyclase 9)
- GRK2 (G protein-coupled receptor kinase 2)
- H1-0 (H1.0 linker histone)
- DCBLD2 (discoidin, CUB and LCCL domain containing 2)

Weak evidence from PAR-CLIP, PMID 27292025 (6):
CADPS2, PRAMEF11, PRAMEF15, PRAMEF26, PRAMEF4, PRAMEF9
